One subsystem of plata_orig_xml (BioModels MODEL2408040005), a genome-scale metabolic model of an unnamed organism: 51 reactions and 4 genes.

reaction | equation | compartment | EC | gene rule | PMID
DPCOAtap | Dephospho_CoA [apicoplast] ⇌ Dephospho_CoA [cytoplasm] | several | - | - | -
NADPtap | NADP+ [apicoplast] ⇌ NADP+ [cytoplasm] | several | - | - | -
NADtap | NAD+ [apicoplast] ⇌ NAD+ [cytoplasm] | several | - | - | -
NH4tap | Ammonium [apicoplast] ⇌ Ammonium [cytoplasm] | several | - | - | -
O2tap | O2 [apicoplast] ⇌ O2 [cytoplasm] | several | - | - | -
PA120tap | 1 2 didodecanoyl sn glycerol 3 phosphate [apicoplast] ⇌ 1 2 didodecanoyl sn glycerol 3 phosphate [cytoplasm] | several | - | - | -
PA140tap | 1 2 ditetradecanoyl sn glycerol 3 phosphate [apicoplast] ⇌ 1 2 ditetradecanoyl sn glycerol 3 phosphate [cytoplasm] | several | - | - | -
PA141tap | 1 2 ditetradec 7 enoyl sn glycerol 3 phosphate [apicoplast] ⇌ 1 2 ditetradec 7 enoyl sn glycerol 3 phosphate [cytoplasm] | several | - | - | -
PA160tap | 1 2 dihexadecanoyl sn glycerol 3 phosphate [apicoplast] ⇌ 1 2 dihexadecanoyl sn glycerol 3 phosphate [cytoplasm] | several | - | - | -
PA161tap | 1 2 dihexadec 9 enoyl sn glycerol 3 phosphate [apicoplast] ⇌ 1 2 dihexadec 9 enoyl sn glycerol 3 phosphate [cytoplasm] | several | - | - | -
PA180tap | 1 2 dioctadecanoyl sn glycerol 3 phosphate [apicoplast] ⇌ 1 2 dioctadecanoyl sn glycerol 3 phosphate [cytoplasm] | several | - | - | -
PA181tap | 1 2 dioctadec 11 enoyl sn glycerol 3 phosphate [apicoplast] ⇌ 1 2 dioctadec 11 enoyl sn glycerol 3 phosphate [cytoplasm] | several | - | - | -
PHEMEtap | Protoheme [apicoplast] ⇌ Protoheme [cytoplasm] | several | - | - | -
PItap | Phosphate [apicoplast] ⇌ Phosphate [cytoplasm] | several | - | - | -
PMTCOAtap | Palmitoyl CoA n C160CoA [apicoplast] ⇌ Palmitoyl CoA n C160CoA [cytoplasm] | several | - | - | -
PPItap | Diphosphate [apicoplast] ⇌ Diphosphate [cytoplasm] | several | - | - | -
PPP9tap | Protoporphyrin [apicoplast] ⇌ Protoporphyrin [cytoplasm] | several | - | - | -
PPPG9tap | Protoporphyrinogen_IX [apicoplast] ⇌ Protoporphyrinogen_IX [cytoplasm] | several | - | - | -
ACCOAtap | Acetyl_CoA [apicoplast] ⇌ Acetyl_CoA [cytoplasm] | several | - | - | -
ADPtap | ADP [apicoplast] ⇌ ADP [cytoplasm] | several | - | - | -
ATPtap | ATP [apicoplast] ⇌ ATP [cytoplasm] | several | - | - | -
CMPtap | CMP [apicoplast] ⇌ CMP [cytoplasm] | several | - | - | -
CO2tap | CO2 [apicoplast] ⇌ CO2 [cytoplasm] | several | - | - | -
COA10tap | Decanoyl CoA n C100CoA [apicoplast] ⇌ Decanoyl CoA n C100CoA [cytoplasm] | several | - | - | -
COA1tap | Octanoyl CoA n C80CoA [apicoplast] ⇌ Octanoyl CoA n C80CoA [cytoplasm] | several | - | - | -
COA2tap | Hexanoyl CoA n C60CoA [apicoplast] ⇌ Hexanoyl CoA n C60CoA [cytoplasm] | several | - | - | -
COA3tap | 5 Amino 4 oxopentanoate [apicoplast] ⇌ 5 Amino 4 oxopentanoate [cytoplasm] | several | - | - | -
COA4tap | Octadecenoyl CoA n C181CoA [apicoplast] ⇌ Octadecenoyl CoA n C181CoA [cytoplasm] | several | - | - | -
COA5tap | Stearoyl CoA n C180CoA [apicoplast] ⇌ Stearoyl CoA n C180CoA [cytoplasm] | several | - | - | -
COA6tap | Hexadecenoyl CoA n C161CoA [apicoplast] ⇌ Hexadecenoyl CoA n C161CoA [cytoplasm] | several | - | - | -
COA7tap | Tetradecenoyl CoA n C141CoA [apicoplast] ⇌ Tetradecenoyl CoA n C141CoA [cytoplasm] | several | - | - | -
COA8tap | Tetradecanoyl CoA n C140CoA [apicoplast] ⇌ Tetradecanoyl CoA n C140CoA [cytoplasm] | several | - | - | -
COA9tap | Dodecanoyl CoA n C120CoA [apicoplast] ⇌ Dodecanoyl CoA n C120CoA [cytoplasm] | several | - | - | -
COAtap | Coenzyme_A [apicoplast] ⇌ Coenzyme_A [cytoplasm] | several | - | - | -
CPPPG3tap | Coproporphyrinogen_III [apicoplast] ⇌ Coproporphyrinogen_III [cytoplasm] | several | - | - | -
CTPtap | CTP [apicoplast] ⇌ CTP [cytoplasm] | several | - | - | -
DHAPtap | Dihydroxyacetone_phosphate [cytoplasm] + Phosphate [apicoplast] → Dihydroxyacetone_phosphate [apicoplast] + Phosphate [cytoplasm] | several | - | PFE0410w | -
DMPPtap | Dimethylallyl_diphosphate [apicoplast] ⇌ Dimethylallyl_diphosphate [cytoplasm] | several | - | - | -
FE2tap | Fe2 [apicoplast] ⇌ Fe2 [cytoplasm] | several | - | - | -
H2Otap | H2O [apicoplast] ⇌ H2O [cytoplasm] | several | - | - | -
HCO3tap | Bicarbonate [apicoplast] ⇌ Bicarbonate [cytoplasm] | several | - | - | -
HMBILtap | Hydroxymethylbilane [apicoplast] ⇌ Hydroxymethylbilane [cytoplasm] | several | - | - | -
Htap | H [apicoplast] ⇌ H [cytoplasm] | several | - | - | -
IPDPtap | Isopentenyl_diphosphate [apicoplast] ⇌ Isopentenyl_diphosphate [cytoplasm] | several | - | - | -
NADHtap | Nicotinamide adenine dinucleotide reduced [apicoplast] ⇌ Nicotinamide adenine dinucleotide reduced [cytoplasm] | several | - | - | -
NADPHtap | Nicotinamide adenine dinucleotide phosphate reduced [apicoplast] ⇌ Nicotinamide adenine dinucleotide phosphate reduced [cytoplasm] | several | - | - | -
PEPPItap | Phosphoenolpyruvate [cytoplasm] + Phosphate [apicoplast] → Phosphoenolpyruvate [apicoplast] + Phosphate [cytoplasm] | several | - | PFE1510c | -
DXYL5Ptap | 1 deoxy D xylulose 5 phosphate [apicoplast] ⇌ 1 deoxy D xylulose 5 phosphate [cytoplasm] | several | - | - | -
AMPtap | AMP [apicoplast] ⇌ AMP [cytoplasm] | several | - | - | -
HXAtap | Hexanoate n C60 [cytoplasm] ⇌ Hexanoate n C60 [apicoplast] | several | - | - | -
MLTHFtap | mlthf [apicoplast] ⇌ 5 10 Methylenetetrahydrofolate [cytoplasm] | several | - | (MAL8P1_13) or (PF11_0172) | -

Genes: PFE0410w, PFE1510c, MAL8P1_13, PF11_0172

Subsystem: Transport AP